chromium trioxide
Mus musculus, Comparative Toxicogenomics Database, MeSH C028801

Chromium trioxide results in increased expression of mRNA:
- Cyp1a1, Hmox1 (PMID 16274885)

Chromium trioxide results in decreased activity of protein:
- Cat (PMID 21782722)

Chromium trioxide results in increased stability of protein:
- Cyp1a1 (PMID 17606337)

Interactions in context:
- [sodium arsenite co-treated with Cadmium Chloride co-treated with lead nitrate co-treated with Mercuric Chloride co-treated with chromium trioxide co-treated with chromium trioxide co-treated with manganese chloride co-treated with ferric chloride] results in decreased expression of ALB protein (PMID 39414706)
- [sodium arsenite co-treated with Cadmium Chloride co-treated with lead nitrate co-treated with Mercuric Chloride co-treated with chromium trioxide co-treated with chromium trioxide co-treated with manganese chloride co-treated with ferric chloride] results in increased expression of ALPL protein (PMID 39414706)
- [sodium arsenite co-treated with Cadmium Chloride co-treated with lead nitrate co-treated with Mercuric Chloride co-treated with chromium trioxide co-treated with chromium trioxide co-treated with manganese chloride co-treated with ferric chloride] results in increased expression of CASP3 protein (PMID 39414706)
- [sodium arsenite co-treated with Cadmium Chloride co-treated with lead nitrate co-treated with Mercuric Chloride co-treated with chromium trioxide co-treated with chromium trioxide co-treated with manganese chloride co-treated with ferric chloride] results in increased expression of CASP6 protein (PMID 39414706)
- [sodium arsenite co-treated with Cadmium Chloride co-treated with lead nitrate co-treated with Mercuric Chloride co-treated with chromium trioxide co-treated with chromium trioxide co-treated with manganese chloride co-treated with ferric chloride] results in increased expression of CASP8 protein (PMID 39414706)
- Acetylcysteine inhibits the reaction [chromium trioxide results in increased expression of CYP1A1 mRNA] (PMID 16274885)
- Buthionine Sulfoximine promotes the reaction [chromium trioxide promotes the reaction [Tetrachlorodibenzodioxin results in increased expression of CYP1A1 mRNA]] (PMID 16274885)
- Buthionine Sulfoximine promotes the reaction [chromium trioxide results in increased expression of CYP1A1 mRNA] (PMID 16274885)
- chromium trioxide inhibits the reaction [Tetrachlorodibenzodioxin results in increased activity of CYP1A1 mRNA] (PMID 17606337)
- chromium trioxide promotes the reaction [Tetrachlorodibenzodioxin results in increased expression of CYP1A1 mRNA] (PMID 16274885)
- Dactinomycin inhibits the reaction [chromium trioxide results in increased expression of CYP1A1 mRNA] (PMID 17606337)
- [sodium arsenite co-treated with Cadmium Chloride co-treated with lead nitrate co-treated with Mercuric Chloride co-treated with chromium trioxide co-treated with chromium trioxide co-treated with manganese chloride co-treated with ferric chloride] results in increased expression of GOT1 protein (PMID 39414706)
- [sodium arsenite co-treated with Cadmium Chloride co-treated with lead nitrate co-treated with Mercuric Chloride co-treated with chromium trioxide co-treated with chromium trioxide co-treated with manganese chloride co-treated with ferric chloride] results in increased expression of GPT protein (PMID 39414706)
- Acetylcysteine inhibits the reaction [[chromium trioxide co-treated with Tetrachlorodibenzodioxin] results in increased expression of HMOX1 mRNA] (PMID 16274885)
- Acetylcysteine inhibits the reaction [chromium trioxide results in increased expression of HMOX1 mRNA] (PMID 16274885)
- Buthionine Sulfoximine promotes the reaction [[chromium trioxide co-treated with Tetrachlorodibenzodioxin] results in increased expression of HMOX1 mRNA] (PMID 16274885)
- Buthionine Sulfoximine promotes the reaction [chromium trioxide results in increased expression of HMOX1 mRNA] (PMID 16274885)
- [chromium trioxide co-treated with Tetrachlorodibenzodioxin] results in increased expression of HMOX1 mRNA (PMID 16274885, 17606337)
- [sodium arsenite co-treated with Cadmium Chloride co-treated with lead nitrate co-treated with Mercuric Chloride co-treated with chromium trioxide co-treated with chromium trioxide co-treated with manganese chloride co-treated with ferric chloride] results in increased expression of IL6 protein (PMID 39414706)
- [Acetylcysteine co-treated with chromium trioxide] inhibits the reaction [Tetrachlorodibenzodioxin results in increased activity of NQO1 protein] (PMID 16274885)
- [Buthionine Sulfoximine co-treated with chromium trioxide] results in increased activity of NQO1 protein (PMID 16274885)
- [Buthionine Sulfoximine co-treated with chromium trioxide] results in increased expression of NQO1 mRNA (PMID 16274885)
- Buthionine Sulfoximine inhibits the reaction [chromium trioxide inhibits the reaction [Tetrachlorodibenzodioxin results in increased activity of NQO1 protein]] (PMID 16274885)
- chromium trioxide inhibits the reaction [Tetrachlorodibenzodioxin results in increased activity of NQO1 protein] (PMID 16274885)
- [Tetrachlorodibenzodioxin co-treated with chromium trioxide co-treated with Buthionine Sulfoximine] results in increased expression of NQO1 mRNA (PMID 16274885)
- [sodium arsenite co-treated with Cadmium Chloride co-treated with lead nitrate co-treated with Mercuric Chloride co-treated with chromium trioxide co-treated with chromium trioxide co-treated with manganese chloride co-treated with ferric chloride] results in increased expression of TNF protein (PMID 39414706)

Effects on cell and tissue processes:
- [sodium arsenite co-treated with Cadmium Chloride co-treated with lead nitrate co-treated with Mercuric Chloride co-treated with chromium trioxide co-treated with chromium trioxide co-treated with manganese chloride co-treated with ferric chloride] results in increased membrane lipid catabolic process, in Liver (PMID 39414706)
- [sodium arsenite co-treated with Cadmium Chloride co-treated with lead nitrate co-treated with Mercuric Chloride co-treated with chromium trioxide co-treated with chromium trioxide co-treated with manganese chloride co-treated with ferric chloride] results in increased negative regulation of catalase activity, in Liver (PMID 39414706)
- [sodium arsenite co-treated with Cadmium Chloride co-treated with lead nitrate co-treated with Mercuric Chloride co-treated with chromium trioxide co-treated with chromium trioxide co-treated with manganese chloride co-treated with ferric chloride] results in increased negative regulation of glutathione biosynthetic process, in Liver (PMID 39414706)
- [sodium arsenite co-treated with Cadmium Chloride co-treated with lead nitrate co-treated with Mercuric Chloride co-treated with chromium trioxide co-treated with chromium trioxide co-treated with manganese chloride co-treated with ferric chloride] results in increased negative regulation of superoxide dismutase activity, in Liver (PMID 39414706)
- [sodium arsenite co-treated with Cadmium Chloride co-treated with lead nitrate co-treated with Mercuric Chloride co-treated with chromium trioxide co-treated with chromium trioxide co-treated with manganese chloride co-treated with ferric chloride] results in increased positive regulation of inflammatory response, in Liver (PMID 39414706)
